MNXR111884: R08333

Reaction: 2-n-Propyl-4-oxopentanoic acid = 2-Propylsuccinic acid
Not balanced or not checked.

The same reaction in each source database:
- KEGG R08333: 2-n-Propyl-4-oxopentanoic acid <=> 2-Propylsuccinic acid
- ModelSEED rxn11860 (R08333): 4-Keto-VPA = 2-PSA
